Enzyme: BRSK1
Species: Mus musculus
Database: iPTMnet
Note: the organism is that of the substrates

Substrates (phosphorylation sites) (3):
- Tubg2 (tubulin, gamma 2): S131 (UniProt); PMID 19648910
- Mapt (microtubule-associated protein tau): S554 (UniProt); PMID 15705853
- Tubg1 (tubulin, gamma 1): S131 (UniProt); PMID 19648910
